Statins and prenylation inhibitors in Marfan syndrome aneurysm development: hypothesized model
Statins Reduce Thoracic Aortic Aneurysm Growth in Marfan Syndrome Mice via Inhibition of the Ras‐Induced ERK (Extracellular Signal‐Regulated Kinase) Signaling Pathway. Tetsuya Sato, et al. J Am Heart Assoc. 2018 Nov 6;7(21):e008543. PMC6404178, Figure 7

Statins and prenylation inhibitors in Marfan syndrome aneurysm development: hypothesized model. The GTPase Ras is a key regulator of TGF‐β (transforming growth factor β)–dependent ERK (extracellular signal‐regulated kinase) signaling. Ras modification with the isoprenoids, farnesyl (F‐PP) and geranylgeranyl (GG‐PP) allows membrane attachment. TGF‐β signaling through a receptor serine/threonine kinase complex (TGFBR) results in Ras activation (Ras‐GTP). In Fbn1 C1039G/+ aortic root/ascending aorta, we hypothesize that TGF‐β activates Ras, which triggers ERK signaling. ERK activation regulates a wide variety of targets involved in breakdown of the extracellular matrix (ECM), including the matrix metalloproteinases (MMPs). We believe statins indirectly reduce TGF‐β–dependent ERK activation by preventing Ras modification with isoprenoids, thereby decreasing membrane association. HMG‐CoA, 3‐hydroxy‐3‐methylglutaryl coenzyme A; MA, manumycin A; PA, perillyl alcohol; pERK, phosphorylated ERK; pRaf1, phosphorylated c‐Raf; STATIN, pravastatin; Tip, tipifarnib.
